FLT3: pathway-derived functional interactions
Reactome functional interaction network. Organism: Homo sapiens.

- FLT3 acts on [catalysis, shared input] RPS27A, UBA52, UBB, UBC.
- FLT3 acts on [catalysis] CDKN1B, HRAS, KRAS, NRAS.
- FLT3 acts on and is acted on by [activation, catalysis, same complex, shared input] CBL.
- FLT3 acts on and is acted on by [catalysis, same complex, shared input] FLT3LG.
- FLT3 is acted on by [activation] IL1RAP, IL1RL1, IL33, IRAK1, IRAK4, MYD88, TRAF6.
- FLT3 is acted on by [catalysis] PTPRJ.
- FLT3 is functionally linked, without direction, to [same complex, same reaction, shared input] SH2B3, SLA, SLA2.
- FLT3 is functionally linked, without direction, to [same complex, shared input] ABL2, CSK, FYN, GAB2, GRAP2, GRB10, GRB2, HCK, LCK, PIK3CA, PIK3R1, PTPN11, SOCS2, SOCS6, SOS1, SYK.
- FLT3 is functionally linked, without direction, to [same complex] STAT5A, STAT5B.